A compound

## Properties
  Formula: C16H15N2O6P
  Exact mass: 362.0668
  Mol weight: 362.27

## Classification
  Prodrugs [br08324.html]

Name of this compound: Fosphenytoin
KEGG compound C07840

## Comment
  Same as: D07993

## Cross-references
  CAS: 93390-81-9
  PubChem: 10042
  ChEBI: 5165
  NIKKAJI: J540.502E
